Curated chemical-gene interactions, Comparative Toxicogenomics Database
Organism: Homo sapiens

The compound metabolite results in decreased activity of protein:
- ACHE (PMID 33844597)

The compound results in decreased activity of protein:
- ACHE (PMID 33844597)

The compound metabolite affects the activity of protein:
- TP53 (PMID 35435491)

Compound: triazophos (MeSH C012584)
